Saccharomyces cerevisiae S288C: enzymatic reactions outside pathways, EC 1.20

Source: YeastPathways

Reactions:
- arsenate + glutathione + a reduced glutaredoxin + 2 H+ => arsenous acid + a [glutaredoxin]-glutathione disulfide + H2O (EC 1.20.4.1; RXN-982)
   enzyme: cytoplasmic arsenate reductase, encoded by ARR2 (YPR200C); inhibited by arsenite; evidence: experimental, PMID 10801893, 9812373
